PDGFB (platelet derived growth factor subunit B)
Homo sapiens, OmniPath curated transcription factor targets

Targets, with the resources that list them (1):
- HLF (HLF transcription factor, PAR bZIP family member): KEGG
